Thiamine diphosphate biosynthesis in Cereibacter sphaeroides (strain ATCC 17025 / ATH 2.4.3) (Rhodobacter sphaeroides)

Class: Cofactor biosynthesis

Sub-pathway: 4-methyl-5-(2-phosphoethyl)-thiazole from 5-(2-hydroxyethyl)-4-methylthiazole
Step 1 of 1: Hydroxyethylthiazole kinase, gene thiM (Rsph17025_0583), UniProt A4WQ25, EC 2.7.1.50
  5-(2-hydroxyethyl)-4-methylthiazole + ATP = 4-methyl-5-(2-phosphooxyethyl)-thiazole + ADP + H(+) [RHEA:24212]
  Cofactors: Mg(2+)
  Function: Catalyzes the phosphorylation of the hydroxyl group of 4-methyl-5-beta-hydroxyethylthiazole (THZ).
  Evidence for the pathway: by sequence model
